1,8-cineole synthase (1,8-cineole synthase 1, TPS27, UniProt P0DI76)

Organism: Arabidopsis thaliana
Cofactors: Magnesium
EC: 4.2.3.108; 4.2.3.119; 4.2.3.120; 4.2.3.113; 4.2.3.-

Function:
1,8-cineole synthase is an enzyme found in the chloroplast that catalyzes two successive reactions in monoterpenoid biosynthesis: the conversion of geranyl diphosphate into alpha-terpineol and the conversion of alpha-terpineol into eucalyptol (1,8-cineole). In Arabidopsis thaliana, it is encoded by two differentially expressed genes (TPS27, TPS23). It requires either magnesium or manganese ions as cofactors. This enzyme is also able to calalyze the biosynthesis of several additional monoterpenes, albeit in minor quantities: sabinene (14.5%), β-myrcene (13.3%), (-)-β-pinene (7.8%), (4S)-limonene (4%), (-)-(4S)-α-terpineol (2.4%), (-)-α-pinene (1.9%), terpinolene (0.8%) and (+)-α-thujene (0.6%).

Reactions catalysed:
Geranyl-PP + Water => (S)-α-Terpineol + Pyrophosphate
(S)-α-Terpineol => Eucalyptol
Geranyl-PP + Water => Pyrophosphate + Eucalyptol
Geranyl-PP => (-)-α-Pinene + Pyrophosphate
Geranyl-PP => Pyrophosphate + (-)-β-Pinene
Geranyl-PP => Pyrophosphate + Terpinolene
Geranyl-PP => Pyrophosphate + Sabinene